Dengue Virus Infection

Organism: Homo sapiens
Source: Reactome R-HSA-9839923; GO: biological process involved in symbiotic interaction (GO:0044403)

Parent pathway: Viral Infection Pathways
Sub-pathways:
- Dengue Virus Attachment and Entry
- Assembly and Release of Dengue Virus Virions
- Dengue Virus Genome Translation and Replication
- Dengue Virus-Host Interactions

Dengue is a mosquito borne viral infection caused by dengue virus (DENV), a member of the Flaviviridae family, genus Flavivirus (reviewed in Neufeldt et al. 2018). Dengue is the most common arthropod borne viral infection in the world (reviewed in Rodenhuis-Zybert et al. 2010). Infection with DENV can proceed asymptomatically, result in a self limited dengue fever, or cause a more severe illness in the form of dengue hemorrhagic fever and dengue shock syndrome (DHF, DSS; reviewed in Rodenhuis-Zybert et al., 2010). Four distinct serotypes of DENV exist (DENV1-4), and acquired immunity is serotype-specific (reviewed in Rodenhuis-Zybert et al., 2010). Secondary infection with a heterologous serotype or primary infection in infants born to dengue-immune mothers are risk factors for developing dengue hemorrhagic fever and dengue shock syndrome, due to antibody-enhanced infectivity (reviewed in Rodenhuis-Zybert et al., 2010).
Like other Flaviviridae, DENV is an enveloped, positive-sense RNA (+ssRNA) virus (reviewed in Rodenhuis-Zybert et al., 2010). Mature dengue virions contain genomic +ssRNA and three structural proteins, C, M, and E (reviewed in Rodenhuis-Zybert et al., 2010). Protein C is the capsid protein which encapsulates genomic +ssRNA, forming the ribonucleocapsid (reviewed in Rodenhuis-Zybert et al., 2010). Proteins M and E, 180 copies of each, are anchored in the host cell-derived viral envelope (reviewed in Rodenhuis-Zybert et al., 2010).
As DENV 2 serotype is the most prevalent (Guo et al., 2017), and its strain Dengue virus 2 Thailand/16681/84 is the most frequently used in molecular studies (tied with strain NGC; based on Reactome-conducted analysis of published literature), reference proteins and RNA molecules specific to this strain were used to annotate events in this pathway. In cases where no direct experimental evidence pertaining to Dengue virus 2 Thailand/16681/84 strain was available, viral life cycle events were manually inferred from related dengue strains, as indicated.
PMID: 20372965, 28748176

Members (sub-pathways included) (370): ACOT2, AGRN, ALYREF, AP2A1, AP2A2, AP2B1, AP2M1, AP2S1, APOA1, AQR, ATG14, ATG7, ATL2, AUP1, AXL, BAG2, BCAS2, BECN1, BTF3, BUD31, C1QA, C1S, C4A, C4B, C4BPA, C4BPB, CALR, CAMK2A, CAMK2B, CAMK2D, CAMK2G, CANX, CCAR1, CD14, CD209, CD2BP2, CD300A, CD33, CDC40, CDC5L, CDC73, CGAS, CHERP, CLDN1, CLEC5A, CLINT1, CLP1, CLU, COG1, CPSF1, CPSF2, CPSF3, CPSF4, CPSF6, CPSF7, CRNKL1, CSTF1, CSTF2, CSTF2T, CSTF3, CTNNB1, CTNNBL1, CTR9, CWC15, CWC22, CWC25, CWC27, DAD1, DAXX, DDOST, DDX23, DDX3X, DDX42, DDX46, DDX5, DHX15, DHX16, DHX38, DHX9, DNAJA2, DNAJB11, DNAJC10, DNAJC3, DNAJC8, DPM1, DPM2, DPM3, DYNLT1, EFTUD2, EIF4A1, EIF4A2, EIF4A3, EIF4E, EIF4E3, EIF4G1, EIF4G2, EIF4G3, ELAVL1, ELAVL2, EMC4, EXOC1, F2, FASN, FIP1L1, FURIN, FUS, GAS6, GBF1, GPC1, GPC2, GPC3, GPC4, GPC5, GPC6, GPKOW, GRPEL1, GTF2F1, GTF2F2, H2AC1, H2AC11, H2AC12, H2AC14, H2AC18, H2AC20, H2AC21, H2AC25, H2AC4, H2AC6, H2AC7, H2BC1, H2BC11, H2BC12, H2BC13, H2BC14, H2BC15, H2BC17, H2BC18, H2BC21, H2BC26, H2BC3, H2BC4, H2BC5, H2BC9, H3C1, H3C15, H4C1, HAVCR1, HDLBP, HNRNPA0, HNRNPA1, HNRNPA2B1, HNRNPA3, HNRNPC, HNRNPD, HNRNPF, HNRNPH1, HNRNPH2, HNRNPK, HNRNPL, HNRNPM, HNRNPR, HNRNPU, HNRNPUL1, HSP90AA1, HSP90AB1, HSPA1A, HSPA1B, HSPA5, HSPA8, HSPG2, HYOU1, IFIH1, IKBKE, IPO7, ISY1, KDELR1, KPNA1, KPNA2, KPNA3, KPNA4, KPNA5, KPNA7, KPNB1, LEO1, LY6E, LY96, LYN, MAGT1, MAP1LC3B, MAPKAP1, MAPRE3, MAVS, MBL2, MERTK, MLST8, MMP9, MRC1, MTOR, NACA, NCBP1, NCBP2, NEK2, NFKBIA, NFKBIB, NMT1, NPLOC4, NRBP1, NUCLEOLIN, NUDT21, OST4, OSTC, P4HA1, P4HA2, P4HA3, P4HB, PABPC1, PABPN1, PAF1, PAPOLA, PCBP1, PCBP2, PCF11, PDCD6IP, PDIA3, PEX19, PHF5A, PIK3C3, PIK3R1, PIK3R4, PLRG1, PML, POLR2A, POLR2B, POLR2C, POLR2D, POLR2E, POLR2F, POLR2G, POLR2H, POLR2I, POLR2J, POLR2K, POLR2L, PPIE, PPIL1, PPIL3, PPIL4, PPIL6, PQBP1, PRCC, PRKG1, PRKG2, PROS1, PRPF19, PRPF6, PRPF8, PRR5, PTBP1, PUF60, RBM10, RBM17, RBM22, RBM5, RBMX, RETREG1, RICTOR, RIPK1, RNASEK, RNPS1, RPL18, RPN1, RPN2, RPS27A, RPSA, RPTOR, RRBP1, RTF1, RTN3, SCAP, SDC1, SDC2, SDC3, SDC4, SEC11A, SEC11C, SF3A1, SF3A2, SF3A3, SF3B1, SF3B2, SF3B3, SF3B4, SF3B5, SF3B6, SKIC8, SMNDC1, SNRNP200, SNRNP40, SNRPA1, SNRPB, SNRPB2, SNRPD1, SNRPD2, SNRPD3, SNRPE, SNRPF, SNRPG, SNRPN, SNW1, SPCS1, SPCS2, SPCS3, SRRM1, SRRM2, SRRT, SRSF1, SRSF11, SRSF2, SRSF3, SRSF4, SRSF5, SRSF6, SRSF7, SRSF9, STAT2, STING1, STT3A, STT3B, SUGP1, SUMO1, SUN2, SYMPK, TAL1, TAOK1, TIMD4, TJP1, TLR4, TMEM258, TRIM25, TSG101, TUSC3, TXNL4A, TYRO3, U2AF1, U2AF1L4, U2AF2, U2SURP, UBA1, UBA3, UBA5, UBA52, UBA6, UBA7, UBB, UBC, UBE2I, UBR4, UFD1, VCP, VIM, VTN, WBP11, WDR33, X04293, X59360, X59362, XAB2, XPO1, XRN1, YBX1
Dengue virus 2 Thailand/16681/84 genes: Unknown
dengue virus type 2 genes: DENCMEMSB